S 18523
organism not stated, Comparative Toxicogenomics Database, MeSH C103198

Interactions in context:
- S 18523 binds to and results in decreased activity of TACR1 protein (PMID 8880065)
